EC 4.3.1.18: D-serine ammonia-lyase

Reaction catalysed:
- D-serine = pyruvate + NH4(+)
Other names: D-hydroxy amino acid dehydratase; D-serine deaminase; D-serine dehydrase; D-serine dehydratase; D-serine dehydratase (deaminating); D-serine hydrolase; D-serine hydro-lyase (deaminating)
Comments:
- The enzyme cleaves a carbon-oxygen bond, releasing a water molecule (hence the enzyme's original classification as EC 4.2.1.14) and an unstable enamine product that tautomerizes to an imine form, which undergoes a hydrolytic deamination to form pyruvate and ammonia.
- The latter reaction, which can occur spontaneously, can also be catalyzed by EC 3.5.99.10.
- Also acts, slowly, on D-threonine.
- Formerly EC 4.2.1.14.
Class: Lyases (EC 4.-.-.-) > Carbon-nitrogen lyases (EC 4.3.-.-) > Ammonia-lyases (EC 4.3.1.-)
Rhea reactions: D-serine = pyruvate + NH4(+) (RHEA:13977)
Cofactors recorded on its proteins: pyridoxal 5'-phosphate (121), Mg(2+) (9), Mn(2+) (9), Ca(2+) (9), Zn(2+) (4)

Swiss-Prot proteins (121 in 117 organisms):
- Acidovorax ebreus (strain TPSY) (Diaphorobacter sp. (strain TPSY)): dsdA (B9MIR7)
- Acidovorax sp. (strain JS42): dsdA (A1W838)
- Acinetobacter baumannii (strain AB0057): dsdA (B7I8P7)
- Acinetobacter baumannii (strain ACICU): dsdA (B2HVC6)
- Acinetobacter baumannii (strain ATCC 17978 / DSM 105126 / CIP 53.77 / LMG 1025 / NCDC KC755 / 5377): dsdA (A3M3B1)
- Acinetobacter baylyi (strain ATCC 33305 / BD413 / ADP1): dsdA (Q6FDC1)
- Aeromonas hydrophila subsp. hydrophila (strain ATCC 7966 / DSM 30187 / BCRC 13018 / CCUG 14551 / JCM 1027 / KCTC 2358 / NCIMB 9240 / NCTC 8049): dsdA (A0KI76)
- Aeromonas salmonicida (strain A449): dsdA (A4SPX2)
- Arabidopsis thaliana (Mouse-ear cress): SR (Q2PGG3)
- Bacillus anthracis: dsdA (Q81S85)
- Bacillus anthracis (strain CDC 684 / NRRL 3495): dsdA (C3L7G5)
- Bacillus cereus (strain 03BB102): dsdA (C1EPF1)
- Bacillus cereus (strain AH187): dsdA (B7HMG6)
- Bacillus cereus (strain ATCC 10987 / NRS 248): dsdA (Q73AC5)
- Bacillus cereus (strain ATCC 14579 / DSM 31 / CCUG 7414 / JCM 2152 / NBRC 15305 / NCIMB 9373 / NCTC 2599 / NRRL B-3711): dsdA (Q81F73)
- Bacillus cereus (strain B4264): dsdA (B7HID8)
- Bacillus cereus (strain G9842): dsdA (B7IR88)
- Bacillus cereus (strain ZK / E33L): dsdA (Q63D23)
- Bacillus mycoides (strain KBAB4) (Bacillus weihenstephanensis): dsdA (A9VPH9)
- Bacillus subtilis (strain 168): dsdA (P54555)
- Bacillus thuringiensis (strain Al Hakam): dsdA (A0RCF8)
- Bacillus thuringiensis subsp. konkukian (strain 97-27): dsdA (Q6HKG3)
- Bos taurus (Bovine): SRR (A0JNI4)
- Burkholderia lata (strain ATCC 17760 / DSM 23089 / LMG 22485 / NCIMB 9086 / R18194 / 383): dsdA (Q396Y3)
- Burkholderia pseudomallei (strain 1106a): dsdA (A3P975)
- Burkholderia pseudomallei (strain 1710b): dsdA (Q3JJ76)
- Burkholderia pseudomallei (strain 668): dsdA (A3NNQ0)
- Burkholderia pseudomallei (strain K96243): dsdA (Q63IF8)
- Burkholderia thailandensis (strain ATCC 700388 / DSM 13276 / CCUG 48851 / CIP 106301 / E264): dsdA (Q2T8Q2)
- Carboxydothermus hydrogenoformans (strain ATCC BAA-161 / DSM 6008 / Z-2901): dsdA (Q3AFZ5)
- Chromobacterium violaceum (strain ATCC 12472 / DSM 30191 / JCM 1249 / CCUG 213 / NBRC 12614 / NCIMB 9131 / NCTC 9757 / MK): dsdA (Q7NUP9)
- Citrobacter koseri (strain ATCC BAA-895 / CDC 4225-83 / SGSC4696): dsdA (A8ACI7)
- Colwellia psychrerythraea (strain 34H / ATCC BAA-681) (Vibrio psychroerythus): dsdA (Q47V69)
- Cupriavidus pinatubonensis (strain JMP 134 / LMG 1197) (Cupriavidus necator (strain JMP 134)): dsdA (Q46X58)
- Desulfitobacterium hafniense (strain Y51): dsdA (Q24WR0)
- Dictyostelium discoideum (Social amoeba): dsd (Q54XE5), srr (Q54HH2)
- Ectopseudomonas mendocina (strain ymp) (Pseudomonas mendocina): dsdA (A4XXF3)
- Escherichia coli (strain 55989 / EAEC): dsdA (B7LBR9)
- Escherichia coli (strain ATCC 8739 / DSM 1576 / NBRC 3972 / NCIMB 8545 / WDCM 00012 / Crooks): dsdA (B1IX96)
- Escherichia coli (strain K12 / DH10B): dsdA (B1X9N9)
- Escherichia coli (strain K12 / MC4100 / BW2952): dsdA (C4ZVQ3)
- Escherichia coli (strain K12): dsdA (P00926)
- Escherichia coli (strain SE11): dsdA (B6I6R7)
- Escherichia coli (strain UTI89 / UPEC): dsdA1 (Q1R901), dsdA2 (Q1R2Q6)
- Escherichia coli O139:H28 (strain E24377A / ETEC): dsdA (A7ZPH2)
- Escherichia coli O157:H7: dsdA (Q8XCK5)
- Escherichia coli O157:H7 (strain EC4115 / EHEC): dsdA (B5YYW7)
- Escherichia coli O17:K52:H18 (strain UMN026 / ExPEC): dsdA (B7N5W6)
- Escherichia coli O1:K1 / APEC: dsdA (A1ADP3)
- Escherichia coli O45:K1 (strain S88 / ExPEC): dsdA (B7MH26)
- Escherichia coli O6:H1 (strain CFT073 / ATCC 700928 / UPEC): dsdA (Q8FFF4)
- Escherichia coli O6:K15:H31 (strain 536 / UPEC): dsdA1 (Q0TF95), dsdA2 (Q0T953)
- Escherichia coli O8 (strain IAI1): dsdA (B7M6N5)
- Escherichia coli O81 (strain ED1a): dsdA (B7MY25)
- Escherichia coli O9:H4 (strain HS): dsdA (A8A2M0)
- Escherichia fergusonii (strain ATCC 35469 / DSM 13698 / CCUG 18766 / IAM 14443 / JCM 21226 / LMG 7866 / NBRC 102419 / NCTC 12128 / CDC 0568-73): dsdA (B7LK20)
- Fusobacterium nucleatum subsp. nucleatum (strain ATCC 25586 / DSM 15643 / BCRC 10681 / CIP 101130 / JCM 8532 / KCTC 2640 / LMG 13131 / VPI 4355): dsdA (Q8RFX6)
- Gallus gallus (Chicken): DSD (A0A8V1ABE9)
- Geobacillus kaustophilus (strain HTA426): dsdA (Q75TC9)
- Geobacillus stearothermophilus (Bacillus stearothermophilus): dsdA (Q75TH5)
- Hahella chejuensis (strain KCTC 2396): dsdA (Q2SHX7)
- Halalkalibacterium halodurans (strain ATCC BAA-125 / DSM 18197 / FERM 7344 / JCM 9153 / C-125) (Bacillus halodurans): dsdA (Q9KC12)
- Histophilus somni (strain 129Pt) (Haemophilus somnus): dsdA (Q0I5V1)
- Histophilus somni (strain 2336) (Haemophilus somnus): dsdA (B0UWV3)
- Homo sapiens (Human): SRR (Q9GZT4)
- Lactiplantibacillus plantarum (strain ATCC BAA-793 / NCIMB 8826 / WCFS1) (Lactobacillus plantarum): dsdA (Q88TY1)
- Limosilactobacillus fermentum (strain NBRC 3956 / LMG 18251) (Lactobacillus fermentum): dsdA (B2GBP8)
- Mus musculus (Mouse): Srr (Q9QZX7)
- Oenococcus oeni (strain ATCC BAA-331 / PSU-1): dsdA (Q04G28)
- Oryza sativa subsp. indica (Rice): OsI_16936 (A2XWA9)
- Oryza sativa subsp. japonica (Rice): SERR (Q7XSN8)
- Paracidovorax citrulli (strain AAC00-1) (Acidovorax citrulli): dsdA (A1TPW5)
- Pediococcus pentosaceus (strain ATCC 25745 / CCUG 21536 / LMG 10740 / 183-1w): dsdA (Q03DF6)
- Photobacterium profundum (strain SS9): dsdA (Q6LHF5)
- Photorhabdus laumondii subsp. laumondii (strain DSM 15139 / CIP 105565 / TT01) (Photorhabdus luminescens subsp. laumondii): dsdA (Q7N5H9)
- Polaromonas naphthalenivorans (strain CJ2): dsdA (A1VWK8)
- Pseudomonas aeruginosa (strain ATCC 15692 / DSM 22644 / CIP 104116 / JCM 14847 / LMG 12228 / 1C / PRS 101 / PAO1): dsdA (Q9HYN9)
- Pseudomonas aeruginosa (strain LESB58): dsdA (B7V2Y0)
- Pseudomonas aeruginosa (strain UCBPP-PA14): dsdA (Q02QJ1)
- Pseudomonas paraeruginosa (strain DSM 24068 / PA7) (Pseudomonas aeruginosa (strain PA7)): dsdA (A6V271)
- Pseudomonas putida (strain ATCC 700007 / DSM 6899 / JCM 31910 / BCRC 17059 / LMG 24140 / F1): dsdA (A5W4Y8)
- Pseudomonas putida (strain GB-1): dsdA (B0KGK3)
- Rattus norvegicus (Rat): Srr (Q76EQ0)
- Rhizobium etli (strain CIAT 652): dsdA (B3PYT5)
- Rhizobium leguminosarum bv. trifolii (strain WSM2304): dsdA (B5ZNC1)
- Saccharomyces cerevisiae (strain ATCC 204508 / S288c) (Baker's yeast): DSD1 (P53095)
- Salmonella agona (strain SL483): dsdA (B5EY75)
- Salmonella arizonae (strain ATCC BAA-731 / CDC346-86 / RSK2980): dsdA (A9MKH2)
- Salmonella choleraesuis (strain SC-B67): dsdA (Q57I32)
- Salmonella dublin (strain CT_02021853): dsdA (B5FMC1)
- Salmonella enteritidis PT4 (strain P125109): dsdA (B5QU31)
- Salmonella gallinarum (strain 287/91 / NCTC 13346): dsdA (B5RG23)
- Salmonella heidelberg (strain SL476): dsdA (B4TA53)
- Salmonella newport (strain SL254): dsdA (B4SY68)
- Salmonella paratyphi A (strain AKU_12601): dsdA (B5BII6)
- Salmonella paratyphi A (strain ATCC 9150 / SARB42): dsdA (Q5PKR3)
- Salmonella paratyphi B (strain ATCC BAA-1250 / SPB7): dsdA (A9MWI4)
- Salmonella paratyphi C (strain RKS4594): dsdA (C0Q241)
- Salmonella schwarzengrund (strain CVM19633): dsdA (B4TMW9)
- Salmonella typhi: dsdA (Q8Z2L4)
- Salmonella typhimurium (strain LT2 / SGSC1412 / ATCC 700720): dsdA (Q8ZL08)
- Schizosaccharomyces pombe (strain 972 / ATCC 24843) (Fission yeast): SPAC1039.06 (Q9US35), sry1 (O59791)
- Serratia proteamaculans (strain 568): dsdA (A8GES6)
- Shigella boydii serotype 4 (strain Sb227): dsdA (Q31YA5)
- Shigella dysenteriae serotype 1 (strain Sd197): dsdA (Q32DH8)
- Shigella flexneri: dsdA (Q83MK8)
- Shigella flexneri serotype 5b (strain 8401): dsdA (Q0T2D1)
- Shigella sonnei (strain Ss046): dsdA (Q3YZG4)
- Shouchella clausii (strain KSM-K16) (Alkalihalobacillus clausii): dsdA (Q5WGL6)
- Sinorhizobium medicae (strain WSM419) (Ensifer medicae): dsdA (A6UB95)
- Staphylococcus saprophyticus subsp. saprophyticus (strain ATCC 15305 / DSM 20229 / NCIMB 8711 / NCTC 7292 / S-41): dsdA (Q4A041)
- Vibrio campbellii (strain ATCC BAA-1116): dsdA (A7MYG2)
- Vibrio cholerae serotype O1 (strain ATCC 39315 / El Tor Inaba N16961): dsdA (Q9KL72)
- Vibrio cholerae serotype O1 (strain ATCC 39541 / Classical Ogawa 395 / O395): dsdA (A5F0M6)
- Vibrio cholerae serotype O1 (strain M66-2): dsdA (C3LWD9)
- Vibrio parahaemolyticus serotype O3:K6 (strain RIMD 2210633): dsdA (Q87QA2)
- Yersinia enterocolitica serotype O:8 / biotype 1B (strain NCTC 13174 / 8081): dsdA (A1JJW5)
